Curated chemical-gene interactions, Comparative Toxicogenomics Database
Organism: Homo sapiens

Effects on cell and tissue processes:
- the compound results in increased cell death, in A549 Cells (PMID 36716864)

Compound: Elements, Radioactive (MeSH D004603)
